Organism: Francisella tularensis subsp. tularensis (strain SCHU S4 / Schu 4)

Sub-pathway: succinate from succinyl-CoA (ligase route)
Step 1 of 1: Succinate--CoA ligase [ADP-forming] subunit beta, gene sucC (FTT_0504c), UniProt Q5NHF3, EC 6.2.1.5
  succinyl-CoA + ADP + phosphate => succinate + ATP + CoA [RHEA:17661]
  succinyl-CoA + GDP + phosphate => GTP + succinate + CoA [RHEA:22120]
  Cofactors: Mg(2+)
  Function: Succinyl-CoA synthetase functions in the citric acid cycle (TCA), coupling the hydrolysis of succinyl-CoA to the synthesis of either ATP or GTP and thus represents the only step of substrate-level phosphorylation in the TCA. The beta subunit provides nucleotide specificity of the enzyme and binds the substrate succinate, while the binding sites for coenzyme A and phosphate are found in the alpha subunit.
  Evidence for the pathway: by sequence model

Pathway: tricarboxylic acid cycle (carbohydrate metabolism) in Francisella tularensis subsp. tularensis (strain SCHU S4 / Schu 4).
